cardamonin
Rattus norvegicus, Comparative Toxicogenomics Database, MeSH C436747

Cardamonin results in increased activity of protein:
- Ache (PMID 31034797)

Interactions in context:
- cardamonin inhibits the reaction [[Oxygen deficiency co-treated with Blood Glucose deficiency] results in decreased expression of BCL2 protein] (PMID 28966130)
- cardamonin inhibits the reaction [[Oxygen deficiency co-treated with Blood Glucose deficiency] results in decreased activity of CAT protein] (PMID 28966130)
- cardamonin inhibits the reaction [[Oxygen deficiency co-treated with Blood Glucose deficiency] results in increased expression of NFKB1 protein] (PMID 28966130)
- cardamonin inhibits the reaction [[Oxygen deficiency co-treated with Blood Glucose deficiency] results in increased expression of NOS2 mRNA] (PMID 28966130)
- cardamonin inhibits the reaction [[Oxygen deficiency co-treated with Blood Glucose deficiency] results in decreased expression of NOS3 mRNA] (PMID 28966130)
- cardamonin inhibits the reaction [[Oxygen deficiency co-treated with Blood Glucose deficiency] results in increased expression of TNF protein] (PMID 28966130)

Effects on cell and tissue processes:
- cardamonin inhibits the reaction [[Oxygen deficiency co-treated with Blood Glucose deficiency] results in increased glutathione metabolic process], in Liver (PMID 28966130)
- cardamonin inhibits the reaction [[[Oxygen deficiency co-treated with Blood Glucose deficiency] results in increased glutathione metabolic process] which results in decreased abundance of Glutathione], in Liver (PMID 28966130)
- cardamonin inhibits the reaction [[Oxygen deficiency co-treated with Blood Glucose deficiency] results in increased leukocyte chemotaxis involved in inflammatory response], in Liver (PMID 28966130)
- cardamonin inhibits the reaction [[Oxygen deficiency co-treated with Blood Glucose deficiency] results in increased lipid oxidation], in Liver (PMID 28966130)
- cardamonin inhibits the reaction [[[Oxygen deficiency co-treated with Blood Glucose deficiency] results in increased lipid oxidation] which results in increased abundance of Malondialdehyde], in Liver (PMID 28966130)
- cardamonin inhibits the reaction [[Oxygen deficiency co-treated with Blood Glucose deficiency] results in increased negative regulation of nitric oxide biosynthetic process], in Liver (PMID 28966130)
- cardamonin inhibits the reaction [[Oxygen deficiency co-treated with Blood Glucose deficiency] results in increased positive regulation of necrotic cell death], in Liver, Hepatocytes (PMID 28966130)
